# linalool,[reduced NADPH---hemoprotein reductase]:oxygen oxidoreductase (8-hydroxylating)
KEGG reaction R04366

## Equation
Linalool + [Reduced NADPH---hemoprotein reductase] + Oxygen <=> (6E)-8-Hydroxylinalool + [Oxidized NADPH---hemoprotein reductase] + H2O

## Compounds
H2O (C00001, H2O)
Oxygen (C00007, O2)
[Reduced NADPH---hemoprotein reductase] (C03024)
[Oxidized NADPH---hemoprotein reductase] (C03161)
Linalool (C03985, C10H18O)
(6E)-8-Hydroxylinalool (C04433, C10H18O2)

## Substrate-product pairs
Linalool / (6E)-8-Hydroxylinalool (RC01137)

## Enzymes
1.14.99.29 deoxyhypusine monooxygenase (EC 1.14.14.84)

## Comment
the first step of two-step reaction (see R09925, R04366+R09924)

## Cross-references
RHEA: 32506
